Target: ZNF763
Organism: Homo sapiens
Identifier: Q0D2J5
Protein name: Zinc finger protein 763

Regulation collected from pathway and interaction resources:
1. CTCF (Transcriptional repressor CTCF) represses transcription of ZNF763 [ORegAnno, PAZAR, DoRothEA confidence A; PMID 22951020]
2. hsa-miR-181a-5p targets the mRNA of ZNF763 [miRTarBase; PMID 20591824]

Intercellular roles and location: intracellular